Automatic matches of the figure's words to Homo sapiens gene names (unchecked): PAX6, ELK1, ATF2, ETS1, STAT1, MAX, MYC, ATF1, RARA, HMGN1

Caption: p38 MAPKs pathway and its upstream and downstream activation. The four p38 MAPK family members (p38α, p38β, p38γ, and p38δ) are activated by external stress, inflammatory cytokines, or UV radiation, which is similar to the JNK pathway. Once activated, this pathway initiates production of the pro-apoptotic transcription factors for inflammation, differentiation, proliferation, apoptosis, senescence, and RNA splicing.
Paper: Functional Roles of JNK and p38 MAPK Signaling in Nasopharyngeal Carcinoma. Lesley Jia Wei Pua, et al. Int J Mol Sci. 2022 Feb;23(3):1108. PMC8834850, F3
Pathway figure: Functional Roles of JNK and p38 MAPK Signaling in Nasopharyngeal Carcinoma
